Pathway: XMP biosynthesis via salvage pathway
Organism: Lactobacillus johnsonii (strain CNCM I-12250 / La1 / NCC 533)

Class: Purine metabolism

Sub-pathway: XMP from xanthine
Step 1 of 1: Xanthine phosphoribosyltransferase, gene xpt (LJ_0227), UniProt Q74LF9, EC 2.4.2.22
  XMP + diphosphate = xanthine + 5-phospho-alpha-D-ribose 1-diphosphate [RHEA:10800]
  Location: Cytoplasm
  Evidence for the pathway: by sequence model
